Ortholog: manganese transport system permease protein
KEGG ortholog K11602
Symbol: mntB

## Pathways
  ABC transporters (map02010)
  Two-component system (map02020)

## Functional classification
  KEGG Orthology (KO) > Brite Hierarchies > Protein families: signaling and cellular processes > Transporters
  Transporters > ABC transporters, prokaryotic type > Metallic cation, iron-siderophore and vitamin B12 transporters > Manganese transporter

## Genes in model organisms
  Synechocystis sp. PCC 6803: mntB

## Cross-references
  COG: COG1108
  TC: 3.A.1.15.1

## References
  Ogawa T et al. A two-component signal transduction pathway regulates manganese homeostasis in Synechocystis 6803, a photosynthetic organism. J Biol Chem 277:28981-6 (2002) PMID:12039966 [Synechocystis]
  Yamaguchi K et al. A two-component Mn2+-sensing system negatively regulates expression of the mntCAB operon in Synechocystis. Plant Cell 14:2901-13 (2002) PMID:12417709 [Synechocystis]
  Bartsevich VV and Pakrasi HB. Molecular identification of an ABC transporter complex for manganese: analysis of a cyanobacterial mutant strain impaired in the photosynthetic oxygen evolution process. EMBO J 14:1845-53 (1995) PMID:7743991
